Transcription factor: Crem (cAMP responsive element modulator)
Species: Mus musculus
Database: TRRUST v2
Content: regulatory links found by sentence-based text mining and checked by hand

Activated targets (1):
- Ren1 (renin 1 structural): PMID 11564732
